Ozone (part 45 of 46)
Homo sapiens, Comparative Toxicogenomics Database, MeSH D010126

- [[Ozone results in increased oxidation of dimethylselenide] which results in decreased ncRNA transcription] which results in decreased expression of ARHGDIA mRNA, in Lung, Epithelial Cells, Cell Line (PMID 33656867)
- [[Ozone results in increased oxidation of dimethylselenide] which results in decreased ncRNA transcription] which results in decreased expression of ATP13A2 mRNA, in Lung, Epithelial Cells, Cell Line (PMID 33656867)
- [[Ozone results in increased oxidation of dimethylselenide] which results in decreased ncRNA transcription] which results in decreased expression of BCKDHB mRNA, in Lung, Epithelial Cells, Cell Line (PMID 33656867)
- [[Ozone results in increased oxidation of dimethylselenide] which results in decreased ncRNA transcription] which results in decreased expression of BLTP2 mRNA, in Lung, Epithelial Cells, Cell Line (PMID 33656867)
- [[Ozone results in increased oxidation of dimethylselenide] which results in decreased ncRNA transcription] which results in decreased expression of BZW2 mRNA, in Lung, Epithelial Cells, Cell Line (PMID 33656867)
- [[Ozone results in increased oxidation of dimethylselenide] which results in decreased ncRNA transcription] which results in decreased expression of CALM1 mRNA, in Lung, Epithelial Cells, Cell Line (PMID 33656867)
- [[Ozone results in increased oxidation of dimethylselenide] which results in decreased ncRNA transcription] which results in decreased expression of CCDC85C mRNA, in Lung, Epithelial Cells, Cell Line (PMID 33656867)
- [[Ozone results in increased oxidation of dimethylselenide] which results in decreased ncRNA transcription] which results in decreased expression of CCN2 mRNA, in Lung, Epithelial Cells, Cell Line (PMID 33656867)
- [[Ozone results in increased oxidation of dimethylselenide] which results in decreased ncRNA transcription] which results in decreased expression of CCT5 mRNA, in Lung, Epithelial Cells, Cell Line (PMID 33656867)
- [[Ozone results in increased oxidation of dimethylselenide] which results in decreased ncRNA transcription] which results in decreased expression of CDH2 mRNA, in Lung, Epithelial Cells, Cell Line (PMID 33656867)
- [[Ozone results in increased oxidation of dimethylselenide] which results in decreased ncRNA transcription] which results in decreased expression of DEPDC1 mRNA, in Lung, Epithelial Cells, Cell Line (PMID 33656867)
- [[Ozone results in increased oxidation of dimethylselenide] which results in decreased ncRNA transcription] which results in decreased expression of DHCR24 mRNA, in Lung, Epithelial Cells, Cell Line (PMID 33656867)
- [[Ozone results in increased oxidation of dimethylselenide] which results in decreased ncRNA transcription] which results in decreased expression of DHCR7 mRNA, in Lung, Epithelial Cells, Cell Line (PMID 33656867)
- [[Ozone results in increased oxidation of dimethylselenide] which results in decreased ncRNA transcription] which results in decreased expression of ECI2 mRNA, in Lung, Epithelial Cells, Cell Line (PMID 33656867)
- [[Ozone results in increased oxidation of dimethylselenide] which results in decreased ncRNA transcription] which results in decreased expression of EEF2K mRNA, in Lung, Epithelial Cells, Cell Line (PMID 33656867)
- [[Ozone results in increased oxidation of dimethylselenide] which results in decreased ncRNA transcription] which results in decreased expression of ELK3 mRNA, in Lung, Epithelial Cells, Cell Line (PMID 33656867)
- [[Ozone results in increased oxidation of dimethylselenide] which results in decreased ncRNA transcription] which results in decreased expression of FABP5 mRNA, in Lung, Epithelial Cells, Cell Line (PMID 33656867)
- [[Ozone results in increased oxidation of dimethylselenide] which results in decreased ncRNA transcription] which results in decreased expression of FAT2 mRNA, in Lung, Epithelial Cells, Cell Line (PMID 33656867)
- [[Ozone results in increased oxidation of dimethylselenide] which results in decreased ncRNA transcription] which results in decreased expression of FDFT1 mRNA, in Lung, Epithelial Cells, Cell Line (PMID 33656867)
- [[Ozone results in increased oxidation of dimethylselenide] which results in decreased ncRNA transcription] which results in decreased expression of GAPDH mRNA, in Lung, Epithelial Cells, Cell Line (PMID 33656867)
- [[Ozone results in increased oxidation of dimethylselenide] which results in decreased ncRNA transcription] which results in decreased expression of HMGCS1 mRNA, in Lung, Epithelial Cells, Cell Line (PMID 33656867)
- [[Ozone results in increased oxidation of dimethylselenide] which results in decreased ncRNA transcription] which results in decreased expression of IFT70A mRNA, in Lung, Epithelial Cells, Cell Line (PMID 33656867)
- [[Ozone results in increased oxidation of dimethylselenide] which results in decreased ncRNA transcription] which results in decreased expression of ITGA5 mRNA, in Lung, Epithelial Cells, Cell Line (PMID 33656867)
- [[Ozone results in increased oxidation of dimethylselenide] which results in decreased ncRNA transcription] which results in decreased expression of KCTD14 mRNA, in Lung, Epithelial Cells, Cell Line (PMID 33656867)
- [[Ozone results in increased oxidation of dimethylselenide] which results in decreased ncRNA transcription] which results in decreased expression of LAMB1 mRNA, in Lung, Epithelial Cells, Cell Line (PMID 33656867)
- [[Ozone results in increased oxidation of dimethylselenide] which results in decreased ncRNA transcription] which results in decreased expression of LASP1 mRNA, in Lung, Epithelial Cells, Cell Line (PMID 33656867)
- [[Ozone results in increased oxidation of dimethylselenide] which results in decreased ncRNA transcription] which results in decreased expression of LDHA mRNA, in Lung, Epithelial Cells, Cell Line (PMID 33656867)
- [[Ozone results in increased oxidation of dimethylselenide] which results in decreased ncRNA transcription] which results in decreased expression of LOXL2 mRNA, in Lung, Epithelial Cells, Cell Line (PMID 33656867)
- [[Ozone results in increased oxidation of dimethylselenide] which results in decreased ncRNA transcription] which results in decreased expression of LRFN1 mRNA, in Lung, Epithelial Cells, Cell Line (PMID 33656867)
- [[Ozone results in increased oxidation of dimethylselenide] which results in decreased ncRNA transcription] which results in decreased expression of LRP8 mRNA, in Lung, Epithelial Cells, Cell Line (PMID 33656867)
- [[Ozone results in increased oxidation of dimethylselenide] which results in decreased ncRNA transcription] which results in decreased expression of LSS mRNA, in Lung, Epithelial Cells, Cell Line (PMID 33656867)
- [[Ozone results in increased oxidation of dimethylselenide] which results in decreased ncRNA transcription] which results in decreased expression of LTA4H mRNA, in Lung, Epithelial Cells, Cell Line (PMID 33656867)
- [[Ozone results in increased oxidation of dimethylselenide] which results in decreased ncRNA transcription] which results in decreased expression of MED11 mRNA, in Lung, Epithelial Cells, Cell Line (PMID 33656867)
- [[Ozone results in increased oxidation of dimethylselenide] which results in decreased ncRNA transcription] which results in decreased expression of MGAT2 mRNA, in Lung, Epithelial Cells, Cell Line (PMID 33656867)
- [[Ozone results in increased oxidation of dimethylselenide] which results in decreased ncRNA transcription] which results in decreased expression of MST1R mRNA, in Lung, Epithelial Cells, Cell Line (PMID 33656867)
- [[Ozone results in increased oxidation of dimethylselenide] which results in decreased ncRNA transcription] which results in decreased expression of MT1X mRNA, in Lung, Epithelial Cells, Cell Line (PMID 33656867)
- [[Ozone results in increased oxidation of dimethylselenide] which results in decreased ncRNA transcription] which results in decreased expression of MTAP mRNA, in Lung, Epithelial Cells, Cell Line (PMID 33656867)
- [[Ozone results in increased oxidation of dimethylselenide] which results in decreased ncRNA transcription] which results in decreased expression of MYADM mRNA, in Lung, Epithelial Cells, Cell Line (PMID 33656867)
- [[Ozone results in increased oxidation of dimethylselenide] which results in decreased ncRNA transcription] which results in decreased expression of NETO1 mRNA, in Lung, Epithelial Cells, Cell Line (PMID 33656867)
- [[Ozone results in increased oxidation of dimethylselenide] which results in decreased ncRNA transcription] which results in decreased expression of NPAS2 mRNA, in Lung, Epithelial Cells, Cell Line (PMID 33656867)
- [[Ozone results in increased oxidation of dimethylselenide] which results in decreased ncRNA transcription] which results in decreased expression of NRP1 mRNA, in Lung, Epithelial Cells, Cell Line (PMID 33656867)
- [[Ozone results in increased oxidation of dimethylselenide] which results in decreased ncRNA transcription] which results in decreased expression of OAS1 mRNA, in Lung, Epithelial Cells, Cell Line (PMID 33656867)
- [[Ozone results in increased oxidation of dimethylselenide] which results in decreased ncRNA transcription] which results in decreased expression of P4HA1 mRNA, in Lung, Epithelial Cells, Cell Line (PMID 33656867)
- [[Ozone results in increased oxidation of dimethylselenide] which results in decreased ncRNA transcription] which results in decreased expression of PDHB mRNA, in Lung, Epithelial Cells, Cell Line (PMID 33656867)
- [[Ozone results in increased oxidation of dimethylselenide] which results in decreased ncRNA transcription] which results in decreased expression of PGP mRNA, in Lung, Epithelial Cells, Cell Line (PMID 33656867)
- [[Ozone results in increased oxidation of dimethylselenide] which results in decreased ncRNA transcription] which results in decreased expression of PHLDA1 mRNA, in Lung, Epithelial Cells, Cell Line (PMID 33656867)
- [[Ozone results in increased oxidation of dimethylselenide] which results in decreased ncRNA transcription] which results in decreased expression of PLEKHA2 mRNA, in Lung, Epithelial Cells, Cell Line (PMID 33656867)
- [[Ozone results in increased oxidation of dimethylselenide] which results in decreased ncRNA transcription] which results in decreased expression of PLIN3 mRNA, in Lung, Epithelial Cells, Cell Line (PMID 33656867)
- [[Ozone results in increased oxidation of dimethylselenide] which results in decreased ncRNA transcription] which results in decreased expression of PLOD2 mRNA, in Lung, Epithelial Cells, Cell Line (PMID 33656867)
- [[Ozone results in increased oxidation of dimethylselenide] which results in decreased ncRNA transcription] which results in decreased expression of PPP2R1A mRNA, in Lung, Epithelial Cells, Cell Line (PMID 33656867)
- [[Ozone results in increased oxidation of dimethylselenide] which results in decreased ncRNA transcription] which results in decreased expression of PRICKLE1 mRNA, in Lung, Epithelial Cells, Cell Line (PMID 33656867)
- [[Ozone results in increased oxidation of dimethylselenide] which results in decreased ncRNA transcription] which results in decreased expression of PRR11 mRNA, in Lung, Epithelial Cells, Cell Line (PMID 33656867)
- [[Ozone results in increased oxidation of dimethylselenide] which results in decreased ncRNA transcription] which results in decreased expression of PTGIR mRNA, in Lung, Epithelial Cells, Cell Line (PMID 33656867)
- [[Ozone results in increased oxidation of dimethylselenide] which results in decreased ncRNA transcription] which results in decreased expression of PTHLH mRNA, in Lung, Epithelial Cells, Cell Line (PMID 33656867)
- [[Ozone results in increased oxidation of dimethylselenide] which results in decreased ncRNA transcription] which results in decreased expression of RNF26 mRNA, in Lung, Epithelial Cells, Cell Line (PMID 33656867)
- [[Ozone results in increased oxidation of dimethylselenide] which results in decreased ncRNA transcription] which results in decreased expression of SAPCD2 mRNA, in Lung, Epithelial Cells, Cell Line (PMID 33656867)
- [[Ozone results in increased oxidation of dimethylselenide] which results in decreased ncRNA transcription] which results in decreased expression of SORBS2 mRNA, in Lung, Epithelial Cells, Cell Line (PMID 33656867)
- [[Ozone results in increased oxidation of dimethylselenide] which results in decreased ncRNA transcription] which results in decreased expression of SPATC1L mRNA, in Lung, Epithelial Cells, Cell Line (PMID 33656867)
- [[Ozone results in increased oxidation of dimethylselenide] which results in decreased ncRNA transcription] which results in decreased expression of TGFBR2 mRNA, in Lung, Epithelial Cells, Cell Line (PMID 33656867)
- [[Ozone results in increased oxidation of dimethylselenide] which results in decreased ncRNA transcription] which results in decreased expression of TMEM102 mRNA, in Lung, Epithelial Cells, Cell Line (PMID 33656867)
- [[Ozone results in increased oxidation of dimethylselenide] which results in decreased ncRNA transcription] which results in decreased expression of TMEM109 mRNA, in Lung, Epithelial Cells, Cell Line (PMID 33656867)
- [[Ozone results in increased oxidation of dimethylselenide] which results in decreased ncRNA transcription] which results in decreased expression of TUBA1C mRNA, in Lung, Epithelial Cells, Cell Line (PMID 33656867)
- [[Ozone results in increased oxidation of dimethylselenide] which results in decreased ncRNA transcription] which results in decreased expression of TUBB4A mRNA, in Lung, Epithelial Cells, Cell Line (PMID 33656867)
- [[Ozone results in increased oxidation of dimethylselenide] which results in decreased ncRNA transcription] which results in decreased expression of VIM mRNA, in Lung, Epithelial Cells, Cell Line (PMID 33656867)
- [[Ozone results in increased oxidation of dimethylselenide] which results in decreased ncRNA transcription] which results in decreased expression of WDR77 mRNA, in Lung, Epithelial Cells, Cell Line (PMID 33656867)
- [[Ozone results in increased oxidation of dimethylselenide] which results in decreased ncRNA transcription] which results in increased expression of HTRA4 mRNA, in Lung, Epithelial Cells, Cell Line (PMID 33656867)
- [[Ozone results in increased oxidation of dimethylselenide] which results in decreased ncRNA transcription] which results in increased expression of NADSYN1 mRNA, in Lung, Epithelial Cells, Cell Line (PMID 33656867)
- [[Ozone results in increased oxidation of dimethylselenide] which results in decreased ncRNA transcription] which results in increased expression of PRKCG mRNA, in Lung, Epithelial Cells, Cell Line (PMID 33656867)
- [[Ozone results in increased oxidation of dimethylselenide] which results in decreased ncRNA transcription] which results in increased expression of SLC11A1 mRNA, in Lung, Epithelial Cells, Cell Line (PMID 33656867)
- [[Ozone results in increased oxidation of dimethylselenide] which results in decreased ncRNA transcription] which results in increased expression of ULK1 mRNA, in Lung, Epithelial Cells, Cell Line (PMID 33656867)
- [[Ozone results in increased oxidation of dimethylselenide] which results in decreased ncRNA transcription] which results in increased expression of ZNF385A mRNA, in Lung, Epithelial Cells, Cell Line (PMID 33656867)
- [Ozone results in increased oxidation of dimethylselenide] which results in increased ncRNA transcription, in Lung, Epithelial Cells, Cell Line (PMID 33656867)
- [[Ozone results in increased oxidation of dimethylselenide] which results in increased ncRNA transcription] which results in decreased expression of CD59 mRNA, in Lung, Epithelial Cells, Cell Line (PMID 33656867)
- [[Ozone results in increased oxidation of dimethylselenide] which results in increased ncRNA transcription] which results in decreased expression of CYGB mRNA, in Lung, Epithelial Cells, Cell Line (PMID 33656867)
- [[Ozone results in increased oxidation of dimethylselenide] which results in increased ncRNA transcription] which results in decreased expression of DBNL mRNA, in Lung, Epithelial Cells, Cell Line (PMID 33656867)
- [[Ozone results in increased oxidation of dimethylselenide] which results in increased ncRNA transcription] which results in decreased expression of GYS1 mRNA, in Lung, Epithelial Cells, Cell Line (PMID 33656867)
- [[Ozone results in increased oxidation of dimethylselenide] which results in increased ncRNA transcription] which results in decreased expression of HCFC1R1 mRNA, in Lung, Epithelial Cells, Cell Line (PMID 33656867)
- [[Ozone results in increased oxidation of dimethylselenide] which results in increased ncRNA transcription] which results in decreased expression of KIAA1549L mRNA, in Lung, Epithelial Cells, Cell Line (PMID 33656867)
- [[Ozone results in increased oxidation of dimethylselenide] which results in increased ncRNA transcription] which results in decreased expression of PRXL2B mRNA, in Lung, Epithelial Cells, Cell Line (PMID 33656867)
- [[Ozone results in increased oxidation of dimethylselenide] which results in increased ncRNA transcription] which results in decreased expression of SH3TC2 mRNA, in Lung, Epithelial Cells, Cell Line (PMID 33656867)
- [[Ozone results in increased oxidation of dimethylselenide] which results in increased ncRNA transcription] which results in decreased expression of THOC6 mRNA, in Lung, Epithelial Cells, Cell Line (PMID 33656867)
- [[Ozone results in increased oxidation of dimethylselenide] which results in increased ncRNA transcription] which results in increased expression of ACER2 mRNA, in Lung, Epithelial Cells, Cell Line (PMID 33656867)
- [[Ozone results in increased oxidation of dimethylselenide] which results in increased ncRNA transcription] which results in increased expression of ALOX5 mRNA, in Lung, Epithelial Cells, Cell Line (PMID 33656867)
- [[Ozone results in increased oxidation of dimethylselenide] which results in increased ncRNA transcription] which results in increased expression of ANK1 mRNA, in Lung, Epithelial Cells, Cell Line (PMID 33656867)
- [[Ozone results in increased oxidation of dimethylselenide] which results in increased ncRNA transcription] which results in increased expression of ANKRD65 mRNA, in Lung, Epithelial Cells, Cell Line (PMID 33656867)
- [[Ozone results in increased oxidation of dimethylselenide] which results in increased ncRNA transcription] which results in increased expression of APBA1 mRNA, in Lung, Epithelial Cells, Cell Line (PMID 33656867)
- [[Ozone results in increased oxidation of dimethylselenide] which results in increased ncRNA transcription] which results in increased expression of ATOSA mRNA, in Lung, Epithelial Cells, Cell Line (PMID 33656867)
- [[Ozone results in increased oxidation of dimethylselenide] which results in increased ncRNA transcription] which results in increased expression of BAIAP2L2 mRNA, in Lung, Epithelial Cells, Cell Line (PMID 33656867)
- [[Ozone results in increased oxidation of dimethylselenide] which results in increased ncRNA transcription] which results in increased expression of BAX mRNA, in Lung, Epithelial Cells, Cell Line (PMID 33656867)
- [[Ozone results in increased oxidation of dimethylselenide] which results in increased ncRNA transcription] which results in increased expression of BCAN mRNA, in Lung, Epithelial Cells, Cell Line (PMID 33656867)
- [[Ozone results in increased oxidation of dimethylselenide] which results in increased ncRNA transcription] which results in increased expression of BRSK1 mRNA, in Lung, Epithelial Cells, Cell Line (PMID 33656867)
- [[Ozone results in increased oxidation of dimethylselenide] which results in increased ncRNA transcription] which results in increased expression of C11ORF96 mRNA, in Lung, Epithelial Cells, Cell Line (PMID 33656867)
- [[Ozone results in increased oxidation of dimethylselenide] which results in increased ncRNA transcription] which results in increased expression of C17ORF100 mRNA, in Lung, Epithelial Cells, Cell Line (PMID 33656867)
- [[Ozone results in increased oxidation of dimethylselenide] which results in increased ncRNA transcription] which results in increased expression of C22ORF23 mRNA, in Lung, Epithelial Cells, Cell Line (PMID 33656867)
- [[Ozone results in increased oxidation of dimethylselenide] which results in increased ncRNA transcription] which results in increased expression of CABYR mRNA, in Lung, Epithelial Cells, Cell Line (PMID 33656867)
- [[Ozone results in increased oxidation of dimethylselenide] which results in increased ncRNA transcription] which results in increased expression of CACNB2 mRNA, in Lung, Epithelial Cells, Cell Line (PMID 33656867)
- [[Ozone results in increased oxidation of dimethylselenide] which results in increased ncRNA transcription] which results in increased expression of CALML3 mRNA, in Lung, Epithelial Cells, Cell Line (PMID 33656867)
- [[Ozone results in increased oxidation of dimethylselenide] which results in increased ncRNA transcription] which results in increased expression of CAPZA3 mRNA, in Lung, Epithelial Cells, Cell Line (PMID 33656867)
- [[Ozone results in increased oxidation of dimethylselenide] which results in increased ncRNA transcription] which results in increased expression of CASZ1 mRNA, in Lung, Epithelial Cells, Cell Line (PMID 33656867)
- [[Ozone results in increased oxidation of dimethylselenide] which results in increased ncRNA transcription] which results in increased expression of CCL27 mRNA, in Lung, Epithelial Cells, Cell Line (PMID 33656867)
- [[Ozone results in increased oxidation of dimethylselenide] which results in increased ncRNA transcription] which results in increased expression of CD82 mRNA, in Lung, Epithelial Cells, Cell Line (PMID 33656867)
- [[Ozone results in increased oxidation of dimethylselenide] which results in increased ncRNA transcription] which results in increased expression of CEBPA mRNA, in Lung, Epithelial Cells, Cell Line (PMID 33656867)
- [[Ozone results in increased oxidation of dimethylselenide] which results in increased ncRNA transcription] which results in increased expression of CELSR1 mRNA, in Lung, Epithelial Cells, Cell Line (PMID 33656867)
- [[Ozone results in increased oxidation of dimethylselenide] which results in increased ncRNA transcription] which results in increased expression of CEP76 mRNA, in Lung, Epithelial Cells, Cell Line (PMID 33656867)
- [[Ozone results in increased oxidation of dimethylselenide] which results in increased ncRNA transcription] which results in increased expression of CES2 mRNA, in Lung, Epithelial Cells, Cell Line (PMID 33656867)
- [[Ozone results in increased oxidation of dimethylselenide] which results in increased ncRNA transcription] which results in increased expression of CES3 mRNA, in Lung, Epithelial Cells, Cell Line (PMID 33656867)
- [[Ozone results in increased oxidation of dimethylselenide] which results in increased ncRNA transcription] which results in increased expression of CGB7 mRNA, in Lung, Epithelial Cells, Cell Line (PMID 33656867)
- [[Ozone results in increased oxidation of dimethylselenide] which results in increased ncRNA transcription] which results in increased expression of CLUL1 mRNA, in Lung, Epithelial Cells, Cell Line (PMID 33656867)
- [[Ozone results in increased oxidation of dimethylselenide] which results in increased ncRNA transcription] which results in increased expression of CMTM2 mRNA, in Lung, Epithelial Cells, Cell Line (PMID 33656867)
- [[Ozone results in increased oxidation of dimethylselenide] which results in increased ncRNA transcription] which results in increased expression of CPM mRNA, in Lung, Epithelial Cells, Cell Line (PMID 33656867)
- [[Ozone results in increased oxidation of dimethylselenide] which results in increased ncRNA transcription] which results in increased expression of CSPG4 mRNA, in Lung, Epithelial Cells, Cell Line (PMID 33656867)
- [[Ozone results in increased oxidation of dimethylselenide] which results in increased ncRNA transcription] which results in increased expression of CTH mRNA, in Lung, Epithelial Cells, Cell Line (PMID 33656867)
- [[Ozone results in increased oxidation of dimethylselenide] which results in increased ncRNA transcription] which results in increased expression of CYFIP2 mRNA, in Lung, Epithelial Cells, Cell Line (PMID 33656867)
- [[Ozone results in increased oxidation of dimethylselenide] which results in increased ncRNA transcription] which results in increased expression of DDB2 mRNA, in Lung, Epithelial Cells, Cell Line (PMID 33656867)
- [[Ozone results in increased oxidation of dimethylselenide] which results in increased ncRNA transcription] which results in increased expression of DGCR8 mRNA, in Lung, Epithelial Cells, Cell Line (PMID 33656867)
- [[Ozone results in increased oxidation of dimethylselenide] which results in increased ncRNA transcription] which results in increased expression of DHRS3 mRNA, in Lung, Epithelial Cells, Cell Line (PMID 33656867)
- [[Ozone results in increased oxidation of dimethylselenide] which results in increased ncRNA transcription] which results in increased expression of DNAI4 mRNA, in Lung, Epithelial Cells, Cell Line (PMID 33656867)
- [[Ozone results in increased oxidation of dimethylselenide] which results in increased ncRNA transcription] which results in increased expression of DRAM1 mRNA, in Lung, Epithelial Cells, Cell Line (PMID 33656867)
- [[Ozone results in increased oxidation of dimethylselenide] which results in increased ncRNA transcription] which results in increased expression of DRICH1 mRNA, in Lung, Epithelial Cells, Cell Line (PMID 33656867)
- [[Ozone results in increased oxidation of dimethylselenide] which results in increased ncRNA transcription] which results in increased expression of DUOX1 mRNA, in Lung, Epithelial Cells, Cell Line (PMID 33656867)
- [[Ozone results in increased oxidation of dimethylselenide] which results in increased ncRNA transcription] which results in increased expression of ELF3 mRNA, in Lung, Epithelial Cells, Cell Line (PMID 33656867)
- [[Ozone results in increased oxidation of dimethylselenide] which results in increased ncRNA transcription] which results in increased expression of EPS8L2 mRNA, in Lung, Epithelial Cells, Cell Line (PMID 33656867)
- [[Ozone results in increased oxidation of dimethylselenide] which results in increased ncRNA transcription] which results in increased expression of EXO5 mRNA, in Lung, Epithelial Cells, Cell Line (PMID 33656867)
- [[Ozone results in increased oxidation of dimethylselenide] which results in increased ncRNA transcription] which results in increased expression of FAM13B mRNA, in Lung, Epithelial Cells, Cell Line (PMID 33656867)
- [[Ozone results in increased oxidation of dimethylselenide] which results in increased ncRNA transcription] which results in increased expression of FAM25A mRNA, in Lung, Epithelial Cells, Cell Line (PMID 33656867)
- [[Ozone results in increased oxidation of dimethylselenide] which results in increased ncRNA transcription] which results in increased expression of FCHO2 mRNA, in Lung, Epithelial Cells, Cell Line (PMID 33656867)
- [[Ozone results in increased oxidation of dimethylselenide] which results in increased ncRNA transcription] which results in increased expression of GABARAPL1 mRNA, in Lung, Epithelial Cells, Cell Line (PMID 33656867)
- [[Ozone results in increased oxidation of dimethylselenide] which results in increased ncRNA transcription] which results in increased expression of GBX2 mRNA, in Lung, Epithelial Cells, Cell Line (PMID 33656867)
- [[Ozone results in increased oxidation of dimethylselenide] which results in increased ncRNA transcription] which results in increased expression of GK mRNA, in Lung, Epithelial Cells, Cell Line (PMID 33656867)
- [[Ozone results in increased oxidation of dimethylselenide] which results in increased ncRNA transcription] which results in increased expression of GRIN3B mRNA, in Lung, Epithelial Cells, Cell Line (PMID 33656867)
- [[Ozone results in increased oxidation of dimethylselenide] which results in increased ncRNA transcription] which results in increased expression of HCAR2 mRNA, in Lung, Epithelial Cells, Cell Line (PMID 33656867)
- [[Ozone results in increased oxidation of dimethylselenide] which results in increased ncRNA transcription] which results in increased expression of HCAR3 mRNA, in Lung, Epithelial Cells, Cell Line (PMID 33656867)
- [[Ozone results in increased oxidation of dimethylselenide] which results in increased ncRNA transcription] which results in increased expression of HES6 mRNA, in Lung, Epithelial Cells, Cell Line (PMID 33656867)
- [[Ozone results in increased oxidation of dimethylselenide] which results in increased ncRNA transcription] which results in increased expression of HSPA4L mRNA, in Lung, Epithelial Cells, Cell Line (PMID 33656867)
- [[Ozone results in increased oxidation of dimethylselenide] which results in increased ncRNA transcription] which results in increased expression of IGF2 mRNA, in Lung, Epithelial Cells, Cell Line (PMID 33656867)
- [[Ozone results in increased oxidation of dimethylselenide] which results in increased ncRNA transcription] which results in increased expression of IL11 mRNA, in Lung, Epithelial Cells, Cell Line (PMID 33656867)
- [[Ozone results in increased oxidation of dimethylselenide] which results in increased ncRNA transcription] which results in increased expression of JAG2 mRNA, in Lung, Epithelial Cells, Cell Line (PMID 33656867)
- [[Ozone results in increased oxidation of dimethylselenide] which results in increased ncRNA transcription] which results in increased expression of KATNAL2 mRNA, in Lung, Epithelial Cells, Cell Line (PMID 33656867)
